RSM26 (SGD:S000003862)
Organism: Saccharomyces cerevisiae S288C
Type: Gene Ontology causal activity model

Annotated activities:
- RSM26 acts in mitochondrial translation [curator inference: PMID 11278769]
- RSM26 has structural constituent of ribosome [direct assay: PMID 11278769]
Other statements:
- RSM26 (located in mitochondrion) [high throughput direct assay: PMID 24769239]
- RSM26 (part of mitochondrial small ribosomal subunit) [direct assay: PMID 11278769]